Organism: Homo sapiens
Source: CPAD, pathway

Members (4):
- BMI1, PINX1, STOML2, URGCP

Category: NF-kappa B-MMP-9 signaling pathway